Relations of Homo sapiens SCN11A in HumanCyc, through Pathway Commons
These relations were computed from reaction records, so a cited paper may support only one of the underlying steps.

SCN11A catalyses a step that follows the step catalysed by ATP1A1 [PMID 1309946, 1325650, 2430951, 2477373, 2559024, 2838329 and 51 more]; ATP1A2 [PMID 1309946, 1325650, 2430951, 2477373, 2559024, 2838329 and 51 more]; ATP1A3 [PMID 1309946, 1325650, 2430951, 2477373, 2559024, 2838329 and 51 more]; ATP1A4 [PMID 1309946, 1325650, 2430951, 2477373, 2559024, 2838329 and 51 more]; ATP1B1 [PMID 1309946, 1325650, 2430951, 2477373, 2559024, 2838329 and 51 more]; ATP1B2 [PMID 1309946, 1325650, 2430951, 2477373, 2559024, 2838329 and 51 more]; ATP1B3 [PMID 1309946, 1325650, 2430951, 2477373, 2559024, 2838329 and 51 more]; FXYD2 [PMID 1309946, 1325650, 2430951, 2477373, 2559024, 2838329 and 51 more]; NKAIN1; NKAIN2; NKAIN3; NKAIN4; SLC24A2; SLC24A3; SLC24A4; SLC24A5; SLC8A1; SLC8A2.
SCN11A catalyses a step that precedes the step catalysed by ATP1A1 [PMID 1309946, 1325650, 2430951, 2477373, 2559024, 2838329 and 51 more]; ATP1A2 [PMID 1309946, 1325650, 2430951, 2477373, 2559024, 2838329 and 51 more]; ATP1A3 [PMID 1309946, 1325650, 2430951, 2477373, 2559024, 2838329 and 51 more]; ATP1A4 [PMID 1309946, 1325650, 2430951, 2477373, 2559024, 2838329 and 51 more]; ATP1B1 [PMID 1309946, 1325650, 2430951, 2477373, 2559024, 2838329 and 51 more]; ATP1B2 [PMID 1309946, 1325650, 2430951, 2477373, 2559024, 2838329 and 51 more]; ATP1B3 [PMID 1309946, 1325650, 2430951, 2477373, 2559024, 2838329 and 51 more]; FXYD2 [PMID 1309946, 1325650, 2430951, 2477373, 2559024, 2838329 and 51 more]; NKAIN1; NKAIN2; NKAIN3; NKAIN4; SLC24A2; SLC24A3; SLC24A4; SLC24A5 [PMID 1309946, 1325650, 7720699, 8626462, 8987816, 9037075 and 41 more]; SLC8A1; SLC8A2.
SCN11A controls transport of the chemical sodium(1+) [PMID 1309946, 1325650, 7720699, 8626462, 8987816, 9037075 and 38 more].